Reaction: 4-Nitrophenyl phosphate (MNXM1091970) + H2O (WATER) = 4-nitrophenol (MNXM526) + phosphate (MNXM9)
Not balanced or not checked.

The same reaction in each source database:
- BiGG: Phosphate + 4-Nitrophenol = H2O H2O + 4-Nitrophenyl phosphate

Names: 4-Nitrophenylphosphate phosphatase

Source identifiers: BiGG 4NPHPP
MetaNetX MNXR154034
